NAD (part 2 of 2)
Homo sapiens, Comparative Toxicogenomics Database, MeSH D009243

- [[Resveratrol results in increased activity of and results in increased phosphorylation of SIRT1 protein] which co-treated with NAD] results in decreased acetylation of TP53 protein (PMID 34216621)
- NAD binds to and results in increased activity of TGDS protein (PMID 25526675)
- [2-phenylphenol metabolite co-treated with NAD co-treated with Copper] results in increased mutagenesis of TP53 gene (PMID 10334203)
- bathocuproine inhibits the reaction [[2-phenylphenol metabolite co-treated with NAD co-treated with Copper] results in increased mutagenesis of TP53 gene] (PMID 10334203)
- ethylenediamine inhibits the reaction [[TYR protein results in increased oxidation of caffeic acid phenethyl ester] which results in increased oxidation of NAD] (PMID 20685355)
- Glutathione inhibits the reaction [[TYR protein results in increased oxidation of caffeic acid phenethyl ester] which results in increased oxidation of NAD] (PMID 20685355)
- [TYR protein results in increased oxidation of caffeic acid phenethyl ester] which results in increased oxidation of NAD (PMID 20685355)
- [thymidine 5'-diphosphate co-treated with NAD] binds to UXS1 protein (PMID 25526675)
- [Uridine Diphosphate Galactose co-treated with NAD] binds to UXS1 protein (PMID 25526675)
- [Uridine Diphosphate Glucose co-treated with NAD] binds to UXS1 protein (PMID 25526675)
- [Uridine Diphosphate Glucuronic Acid co-treated with NAD] binds to UXS1 protein (PMID 25526675)
- olaparib affects the reaction [[XRCC1 protein affects the susceptibility to Camptothecin] which affects the abundance of NAD] (PMID 35778544)
- veliparib affects the reaction [[XRCC1 protein affects the susceptibility to Camptothecin] which affects the abundance of NAD] (PMID 35778544)
- XRCC1 protein affects the reaction [Hydrogen Peroxide results in decreased abundance of NAD] (PMID 35778544)
- [XRCC1 protein affects the susceptibility to Camptothecin] which affects the abundance of NAD (PMID 35778544)

Effects on cell and tissue processes:
- NAD inhibits the reaction [N-(4-(1-benzoylpiperidin-4-yl)butyl)-3-(pyridin-3-yl)acrylamide results in increased alpha-tubulin acetylation], in HEK293 Cells (PMID 24814981)
- NAD promotes the reaction [2'-fluoro-6,7-methylenedioxy-2-phenyl-4-quinolone results in decreased alpha-tubulin acetylation], in MCF-7 Cells (PMID 29679549)
- NAD results in decreased alpha-tubulin acetylation, in MCF-7 Cells (PMID 29679549)
- [[epigallocatechin gallate results in decreased activity of ENOX2 protein] which results in increased abundance of NAD] which results in increased apoptotic process, in HeLa Cells (PMID 20518072)
- hexacyanoferrate III inhibits the reaction [[[epigallocatechin gallate results in decreased activity of ENOX2 protein] which results in increased abundance of NAD] which results in increased apoptotic process], in HeLa Cells (PMID 20518072)
- hexacyanoferrate III inhibits the reaction [[[phenoxodiol results in decreased activity of ENOX2 protein] which results in increased abundance of NAD] which results in increased apoptotic process], in HeLa Cells (PMID 20518072)
- NAD results in decreased apoptotic process, in Liver, Cell Line (PMID 12390773)
- [[phenoxodiol results in decreased activity of ENOX2 protein] which results in increased abundance of NAD] which results in increased apoptotic process, in HeLa Cells (PMID 20518072)
- Pyruvic Acid inhibits the reaction [[[epigallocatechin gallate results in decreased activity of ENOX2 protein] which results in increased abundance of NAD] which results in increased apoptotic process], in HeLa Cells (PMID 20518072)
- Pyruvic Acid inhibits the reaction [[[phenoxodiol results in decreased activity of ENOX2 protein] which results in increased abundance of NAD] which results in increased apoptotic process], in HeLa Cells (PMID 20518072)
- [1-Methyl-4-phenylpyridinium results in decreased oxidation of NAD] which results in increased cell death, in Neurons, Mitochondria (PMID 2868716)
- Liraglutide inhibits the reaction [[Pyruvaldehyde affects cellular metabolic process] which results in decreased abundance of NAD], in Neural Stem Cells, Cell Line, Tumor (PMID 35985417)
- NAD inhibits the reaction [Raloxifene Hydrochloride results in decreased cellular metabolic process], in MCF-7 Cells (PMID 25537862)
- [Pyruvaldehyde affects cellular metabolic process] which results in decreased abundance of NAD, in Neural Stem Cells, Cell Line, Tumor (PMID 35985417)
- [coenzyme Q10 results in increased oxidation of NAD] which results in increased glycolytic process, in Lymphoid Progenitor Cells (PMID 8193603)
- [potassium ferricyanide results in increased oxidation of NAD] which results in increased glycolytic process, in Lymphoid Progenitor Cells (PMID 8193603)
- [[Polystyrenes results in increased abundance of Microplastics] which affects metabolic process] which results in decreased abundance of NAD, in Liver, Epithelial Cells, Cell Line, Transformed (PMID 38065500)
- Arsenic Trioxide promotes the reaction [[N-(4-(1-benzoylpiperidin-4-yl)butyl)-3-(pyridin-3-yl)acrylamide results in decreased NAD biosynthesis via nicotinamide riboside salvage pathway] which results in decreased abundance of NAD], in Mouth, Cell Line, Tumor (PMID 28501332)
- [N-(4-(1-benzoylpiperidin-4-yl)butyl)-3-(pyridin-3-yl)acrylamide results in decreased NAD biosynthesis via nicotinamide riboside salvage pathway] which results in decreased abundance of NAD, in Mouth, Cell Line, Tumor (PMID 28501332)
- [Arsenic Trioxide results in decreased NAD biosynthetic process] which results in decreased abundance of NAD, in Mouth, Cell Line, Tumor (PMID 28501332)
- N-(4-(1-benzoylpiperidin-4-yl)butyl)-3-(pyridin-3-yl)acrylamide promotes the reaction [[Arsenic Trioxide results in decreased NAD biosynthetic process] which results in decreased abundance of NAD], in Mouth, Cell Line, Tumor (PMID 28501332)
- [2,3,5-(triglutathion-S-yl)hydroquinone results in increased NAD metabolic process] which results in decreased abundance of NAD, in HL-60 Cells (PMID 22523229)
- 3-aminobenzamide inhibits the reaction [[Methylnitronitrosoguanidine results in increased NAD metabolic process] which results in decreased abundance of NAD], in A549 Cells (PMID 17643414)
- 3-aminobenzamide inhibits the reaction [[Methylnitronitrosoguanidine results in increased NAD metabolic process] which results in decreased abundance of NAD], in Endothelial Cells, Cell Line, Transformed (PMID 17643414)
- [Betaxolol affects NAD metabolic process] which results in decreased abundance of NAD, in Cornea, Stromal Cells, Cells, Cultured (PMID 38325520)
- [[cis-9, trans-11-conjugated linoleic acid co-treated with trans-10,cis-12-conjugated linoleic acid] affects NAD metabolic process] which results in decreased abundance of NAD, in HCT116 Cells (PMID 36875279)
- [[cis-9, trans-11-conjugated linoleic acid co-treated with trans-10,cis-12-conjugated linoleic acid co-treated with bisphenol A diglycidyl ether] affects NAD metabolic process] which results in increased abundance of NAD, in HCT116 Cells (PMID 36875279)
- [Cisplatin results in increased NAD metabolic process] which results in decreased abundance of NAD, in Kidney Tubules, Proximal, Epithelial Cells, Cell Line, Transformed (PMID 27722009)
- flavone inhibits the reaction [[Methylnitronitrosoguanidine results in increased NAD metabolic process] which results in decreased abundance of NAD], in A549 Cells (PMID 17643414)
- flavone inhibits the reaction [[Methylnitronitrosoguanidine results in increased NAD metabolic process] which results in decreased abundance of NAD], in Endothelial Cells, Cell Line, Transformed (PMID 17643414)
- [[Glucose co-treated with Palmitic Acid] affects NAD metabolic process] which affects the abundance of NAD, in Kidney Tubules, Proximal, Cell Line, Transformed (PMID 39265716)
- [Hydrogen Peroxide affects NAD metabolic process] which results in decreased abundance of NAD, in Myocytes, Cardiac, Cell Line, Transformed (PMID 35227738)
- [Isoproterenol affects NAD metabolic process] which results in decreased abundance of NAD, in Leukocytes, Mononuclear (PMID 29438734)
- [Methotrexate affects NAD metabolic process] which results in decreased abundance of NAD, in Lymphocytes, Cell Line, Tumor (PMID 36531023)
- [Methylnitronitrosoguanidine results in increased NAD metabolic process] which results in decreased abundance of NAD, in A549 Cells (PMID 17643414)
- [Methylnitronitrosoguanidine results in increased NAD metabolic process] which results in decreased abundance of NAD, in Endothelial Cells, Cell Line, Transformed (PMID 17643414)
- [mitochondrial uncoupler BAM15 affects NAD metabolic process] which results in increased abundance of NAD, in Neurons, Cell Line, Transformed (PMID 36318118)
- [N-(4-(1-benzoylpiperidin-4-yl)butyl)-3-(pyridin-3-yl)acrylamide affects NAD metabolic process] which results in decreased abundance of NAD, in Colon, Cell Line, Tumor (PMID 32005247)
- [NAMPT protein affects NAD metabolic process] which results in decreased abundance of NAD, in Colon, Cell Line, Tumor (PMID 32005247)
- NAMPT protein inhibits the reaction [[TGFB1 protein affects NAD metabolic process] which results in decreased abundance of NAD], in Hepatic Stellate Cells, Cell Line, Transformed (PMID 34752167)
- [Niclosamide affects NAD metabolic process] which results in increased abundance of NAD, in Neurons, Cell Line, Transformed, Intracellular Space (PMID 36318118)
- [Niclosamide affects NAD metabolic process] which results in increased abundance of NAD, in Neurons, Cell Line, Transformed (PMID 36318118)
- Nicotinamide Mononucleotide inhibits the reaction [[N-(4-(1-benzoylpiperidin-4-yl)butyl)-3-(pyridin-3-yl)acrylamide affects NAD metabolic process] which results in decreased abundance of NAD], in Colon, Cell Line, Tumor (PMID 32005247)
- Nicotinamide Mononucleotide inhibits the reaction [[NAMPT protein affects NAD metabolic process] which results in decreased abundance of NAD], in Colon, Cell Line, Tumor (PMID 32005247)
- Nicotinamide Mononucleotide inhibits the reaction [[TGFB1 protein affects NAD metabolic process] which results in decreased abundance of NAD], in Hepatic Stellate Cells, Cell Line, Transformed (PMID 34752167)
- N-(oxo-5,6-dihydrophenanthridin-2-yl)-N,N-dimethylacetamide hydrochloride inhibits the reaction [[Cisplatin results in increased NAD metabolic process] which results in decreased abundance of NAD], in Kidney Tubules, Proximal, Epithelial Cells, Cell Line, Transformed (PMID 27722009)
- [[Plasticizers co-treated with Cosmetics co-treated with Flame Retardants co-treated with perfluorooctanoic acid co-treated with Phytoestrogens] affects NAD metabolic process] which affects the abundance of NAD, in MCF-7 Cells (PMID 33325755)
- PPARGC1A protein affects the reaction [[[Glucose co-treated with Palmitic Acid] affects NAD metabolic process] which affects the abundance of NAD], in Kidney Tubules, Proximal, Cell Line, Transformed (PMID 39265716)
- [sodium arsenite affects NAD metabolic process] which results in increased abundance of NAD, in Hep G2 Cells (PMID 38734222)
- TERT protein affects the reaction [[[Glucose co-treated with Palmitic Acid] affects NAD metabolic process] which affects the abundance of NAD], in Kidney Tubules, Proximal, Cell Line, Transformed (PMID 39265716)
- [TGFB1 protein affects NAD metabolic process] which results in decreased abundance of NAD, in Hepatic Stellate Cells, Cell Line, Transformed (PMID 34752167)
- [mono-(2-ethylhexyl)phthalate affects NADP metabolic process] which results in increased abundance of NAD, in Adipocytes (PMID 22017230)
- NAD results in increased negative regulation of cell population proliferation, in Colon, Goblet Cells, Cell Line, Tumor (PMID 29935245)
- [N-(oxo-5,6-dihydrophenanthridin-2-yl)-N,N-dimethylacetamide hydrochloride results in increased negative regulation of NAD metabolic process] which results in increased abundance of NAD, in Hep G2 Cells (PMID 29317476)
- NAD results in increased positive regulation of cell death, in U937 Cells (PMID 29642561)
- CHCHD4 protein inhibits the reaction [[FMR1 5' UTR mutant form results in decreased positive regulation of mitochondrial electron transport, NADH to ubiquinone] which results in decreased oxidation of NAD], in Skin, Fibroblasts, Cells, Cultured (PMID 27385396)
- [FMR1 5' UTR mutant form results in decreased positive regulation of mitochondrial electron transport, NADH to ubiquinone] which results in decreased oxidation of NAD, in Skin, Fibroblasts, Cells, Cultured (PMID 27385396)
- [Hydrogen Peroxide results in increased positive regulation of NAD+ ADP-ribosyltransferase activity] which results in decreased abundance of NAD, in HeLa Cells (PMID 27694308)
- veliparib inhibits the reaction [[Hydrogen Peroxide results in increased positive regulation of NAD+ ADP-ribosyltransferase activity] which results in decreased abundance of NAD], in HeLa Cells (PMID 27694308)
- [2-chloroethyl ethyl sulfide results in increased positive regulation of NAD metabolic process] which results in decreased abundance of NAD, in Keratinocytes, Cell Line (PMID 26383629)
- [Hydrogen Peroxide results in increased positive regulation of NAD metabolic process] which results in decreased abundance of NAD, in Keratinocytes, Cell Line (PMID 26383629)
- [Hydrogen Peroxide results in increased positive regulation of NAD metabolic process] which results in decreased abundance of NAD, in Hep G2 Cells (PMID 29317476)
- [Hydrogen Peroxide results in increased positive regulation of NAD metabolic process] which results in decreased abundance of NAD, in Endothelial Progenitor Cells, Cells, Cultured (PMID 30139380)
- [Hydrogen Peroxide results in increased positive regulation of NAD metabolic process] which results in decreased abundance of NAD, in Human Umbilical Vein Endothelial Cells (PMID 18239155)
- N-(oxo-5,6-dihydrophenanthridin-2-yl)-N,N-dimethylacetamide hydrochloride inhibits the reaction [[Hydrogen Peroxide results in increased positive regulation of NAD metabolic process] which results in decreased abundance of NAD], in Endothelial Progenitor Cells, Cells, Cultured (PMID 30139380)
- N-(oxo-5,6-dihydrophenanthridin-2-yl)-N,N-dimethylacetamide hydrochloride inhibits the reaction [[Hydrogen Peroxide results in increased positive regulation of NAD metabolic process] which results in decreased abundance of NAD], in Human Umbilical Vein Endothelial Cells (PMID 18239155)
- N-(oxo-5,6-dihydrophenanthridin-2-yl)-N,N-dimethylacetamide hydrochloride inhibits the reaction [[Peroxynitrous Acid results in increased positive regulation of NAD metabolic process] which results in decreased abundance of NAD], in Human Umbilical Vein Endothelial Cells (PMID 18239155)
- [Peroxynitrous Acid results in increased positive regulation of NAD metabolic process] which results in decreased abundance of NAD, in Human Umbilical Vein Endothelial Cells (PMID 18239155)
- veliparib inhibits the reaction [[2-chloroethyl ethyl sulfide results in increased positive regulation of NAD metabolic process] which results in decreased abundance of NAD], in Keratinocytes, Cell Line (PMID 26383629)
- veliparib inhibits the reaction [[Hydrogen Peroxide results in increased positive regulation of NAD metabolic process] which results in decreased abundance of NAD], in Keratinocytes, Cell Line (PMID 26383629)
- NAD inhibits the reaction [3'-O-(4-benzoyl)benzoyladenosine 5'-triphosphate results in increased protein-containing complex assembly], in Leukocytes, Mononuclear (PMID 29642561)
- NAD inhibits the reaction [[3'-O-(4-benzoyl)benzoyladenosine 5'-triphosphate results in increased protein-containing complex assembly] which affects the localization of PYCARD protein], in Leukocytes, Mononuclear (PMID 29642561)
- [[NAD co-treated with Oleic Acid] results in increased activity of PARP1 protein] which results in increased protein poly-ADP-ribosylation, in Hep G2 Cells (PMID 25536389)
- [NAD co-treated with Oleic Acid] results in increased protein poly-ADP-ribosylation, in Hep G2 Cells (PMID 25536389)
- N-(oxo-5,6-dihydrophenanthridin-2-yl)-N,N-dimethylacetamide hydrochloride inhibits the reaction [[[NAD co-treated with Oleic Acid] results in increased activity of PARP1 protein] which results in increased protein poly-ADP-ribosylation], in Hep G2 Cells (PMID 25536389)
- N-(oxo-5,6-dihydrophenanthridin-2-yl)-N,N-dimethylacetamide hydrochloride inhibits the reaction [[NAD co-treated with Oleic Acid] results in increased protein poly-ADP-ribosylation], in Hep G2 Cells (PMID 25536389)
- [Isoniazid affects purine nucleotide metabolic process] which results in decreased abundance of NAD, in Hep G2 Cells (PMID 40015660)
- [Ribavirin affects purine nucleotide metabolic process] which results in increased abundance of NAD, in Lung, Cell Line, Tumor (PMID 36529159)
- [Cantharidin affects regulation of cellular metabolic process] which results in decreased abundance of NAD, in Hepatocytes, Cell Line (PMID 32726682)
- [epigallocatechin gallate affects regulation of cellular metabolic process] which results in decreased abundance of NAD, in HT29 Cells (PMID 32512070)
- [Zoledronic Acid affects regulation of cellular metabolic process] which results in decreased abundance of NAD, in Kidney Tubules, Proximal, Epithelial Cells, Cell Line (PMID 28871336)
- [Camptothecin affects regulation of purine nucleotide metabolic process] which results in decreased abundance of NAD, in HL-60 Cells (PMID 9727944)
- [Ceramides affects regulation of purine nucleotide metabolic process] which results in decreased abundance of NAD, in HL-60 Cells (PMID 9727944)
- [chelerythrine affects regulation of purine nucleotide metabolic process] which results in decreased abundance of NAD, in HL-60 Cells (PMID 9727944)
- [Dimethyl Sulfoxide affects regulation of purine nucleotide metabolic process] which results in decreased abundance of NAD, in HL-60 Cells (PMID 9727944)
- [Etoposide affects regulation of purine nucleotide metabolic process] which results in decreased abundance of NAD, in HL-60 Cells (PMID 9727944)
- [Farnesol affects regulation of purine nucleotide metabolic process] which results in decreased abundance of NAD, in HL-60 Cells (PMID 9727944)
- [geranylgeraniol affects regulation of purine nucleotide metabolic process] which results in decreased abundance of NAD, in HL-60 Cells (PMID 9727944)
- Niacinamide inhibits the reaction [[Camptothecin affects regulation of purine nucleotide metabolic process] which results in decreased abundance of NAD], in HL-60 Cells (PMID 9727944)
- Disulfiram inhibits the reaction [[NAD results in increased xenobiotic metabolic process] which results in increased oxidation of (1-(5-hydropentyl)indol-3-yl)-(1-naphthyl)methanone], in Liver, Cytosol (PMID 27421777)
- Fomepizole inhibits the reaction [[NAD results in increased xenobiotic metabolic process] which results in increased oxidation of (1-(5-hydropentyl)indol-3-yl)-(1-naphthyl)methanone], in Liver, Cytosol (PMID 27421777)
- NAD results in increased xenobiotic metabolic process, in Liver, Cytosol (PMID 27421777)
- [NAD results in increased xenobiotic metabolic process] which results in increased oxidation of (1-(5-hydropentyl)indol-3-yl)-(1-naphthyl)methanone, in Liver, Cytosol (PMID 27421777)
- [NAD results in increased xenobiotic metabolic process] which results in increased oxidation of N-(1-adamantyl)-1-pentylindazole-3-carboxamide metabolite, in Liver, Cytosol (PMID 27421777)
